phosphatidylcholine biosynthesis VI (PWY-6826)

Organism: Pseudomonas aeruginosa PAO1
Source: PAMDB

Proteins:
phosphatidylcholine synthase (pcs, PA3857)

Metabolites:
choline; CMP; H+